Type: small molecule
Organism: Homo sapiens

Targets:
1. [this small molecule] up-regulates the activity of (R)-3-hydroxybutyric acid (small molecule) as its precursor. PMID 40562122
2. [this small molecule] up-regulates the quantity of acetoacetyl-CoA(4-) (small molecule) as its precursor. PMID 10964512

Regulator: acetoacetic acid
Identifier: CHEBI:15344